N1-Acetylspermine (cpd01680) in ModelSEED biochemistry

formula C12H31N4O, charge 3, mass 247.0; SMILES CC(=O)NCCC[NH2+]CCCC[NH2+]CCC[NH3+]; InChIKey GUNURVWAJRRUAV-UHFFFAOYSA-Q

Synonyms: N(1)-acetylspermine; N(1)-acetylsperminium trication; N-(3-acetamidopropyl)-N'-(3-azaniumylpropyl)butane-1,4-diaminium

KEGG C02567; MetaCyc N1-ACETYLSPERMINE; ChEBI 58101; BiGG N1sprm

Formed in:
- Acetyl-CoA + Spermine <=> CoA + H+ + N1-Acetylspermine (rxn09880, EC 2.3.1.57)
Consumed in:
- H2O + O2 + N1-Acetylspermine => H2O2 + N1-Acetylspermidine + 3-Aminopropanal (rxn02752, EC 1.5.3.11, 1.5.3.13)
- H2O + O2 + N1-Acetylspermine => H2O2 + 1,3-Propanediamine + 10-oxo-5,9-diazaundecanal (rxn20938, EC 1.5.3.14)
- H2O + O2 + N1-Acetylspermine => H2O2 + Spermidine + 3-Acetamidopropanal (rxn39432, EC 1.5.3.17)
- H2O + N1-Acetylspermine <=> Acetate + Spermine (rxn53218)